Reaction: H2O + N-Acetylsphingosine 1-phosphate <-> Phosphate + N-Acetylsphingosine (SABIO-RK)

Homo sapiens: lipid-phosphate phosphatase (EC 3.1.3.76).
  - N-Acetylsphingosine 1-phosphate + H2O => Phosphate + N-Acetylsphingosine; rate law Michaelis-Menten; recombinant; pH 7, 30 °C; concentration(N-Acetylsphingosine 1-phosphate) 1e-06 to 5e-05 M, kcat/Km(N-Acetylsphingosine 1-phosphate) 2100 ± 300 M^-1 s^-1, concentration(Mg2+) 0.001 M, Km(N-Acetylsphingosine 1-phosphate) 6.7e-05 ± 9e-06 M, kcat 0.136 ± 0.003 s^-1, concentration(unknown compound) 4e-08 M